Pathway: L-histidine degradation into L-glutamate
Organism: Bordetella bronchiseptica (strain ATCC BAA-588 / NCTC 13252 / RB50) (Alcaligenes bronchisepticus)

Class: Amino-acid degradation

Sub-pathway: L-glutamate from N-formimidoyl-L-glutamate (hydrolase route)
Step 1 of 1: Formimidoylglutamase, gene hutG (BB2645), UniProt Q7WJ55, EC 3.5.3.8
  N-formimidoyl-L-glutamate + H2O = formamide + L-glutamate [RHEA:22492]
  Cofactors: Mn(2+)
  Function: Catalyzes the conversion of N-formimidoyl-L-glutamate to L-glutamate and formamide.
  Evidence for the pathway: by sequence model
